# Npbwr1
Organism: Mus musculus
Protein name: Neuropeptides B/W receptor type 1

Ligands in cell-cell communication lists:
1. Npb (Neuropeptide B): listed by Baccin 2020, Cain 2020, CellChatDB v2, CellTalkDB, ConnectomeDB2025, LIANA mouse consensus, NicheNet v1, Skelly 2018; NPW-B signalling; secreted signaling; KEGG: mmu04080; inferred from the human pair; secreted ligand; curators' verdict: not expressed; PMID 27140610, 12118011, 12401809
2. Npw: listed by Baccin 2020, Cain 2020, CellChatDB v2, CellTalkDB, ConnectomeDB2025, LIANA mouse consensus, NicheNet v1, Skelly 2018; NPW-B signalling; secreted signaling; KEGG: mmu04080; inferred from the human pair; other ligand; curators' verdict: not expressed; PMID 27140610, 12925742, 12130646, 12401809
3. Agt (Angiotensinogen): listed by NicheNet v1; predicted
4. Anxa1 (Annexin A1): listed by NicheNet v1; predicted
5. Apln (Apelin): listed by NicheNet v1; predicted
6. App (Amyloid-beta precursor protein): listed by NicheNet v1; predicted
7. C3 (Complement C3): listed by NicheNet v1; predicted
8. Ccl19 (C-C motif chemokine 19): listed by NicheNet v1; predicted
9. Ccl20 (C-C motif chemokine 20): listed by NicheNet v1; predicted
10. Ccl21a (C-C motif chemokine 21a): listed by NicheNet v1; predicted
11. Ccl25 (C-C motif chemokine 25): listed by NicheNet v1; predicted
12. Ccl28 (C-C motif chemokine 28): listed by NicheNet v1; predicted
13. Ccl5 (C-C motif chemokine 5): listed by NicheNet v1; predicted
14. Cort (Cortistatin): listed by NicheNet v1; predicted
15. Cxcl1 (Growth-regulated alpha protein): listed by NicheNet v1; predicted
16. Cxcl10 (C-X-C motif chemokine 10): listed by NicheNet v1; predicted
17. Cxcl11 (C-X-C motif chemokine 11): listed by NicheNet v1; predicted
18. Cxcl12 (Stromal cell-derived factor 1): listed by NicheNet v1; predicted
19. Cxcl13 (C-X-C motif chemokine 13): listed by NicheNet v1; predicted
20. Cxcl16 (C-X-C motif chemokine 16): listed by NicheNet v1; predicted
21. Cxcl2 (C-X-C motif chemokine 2): listed by NicheNet v1; predicted
22. Cxcl5 (C-X-C motif chemokine 5): listed by NicheNet v1; predicted
23. Cxcl9 (C-X-C motif chemokine 9): listed by NicheNet v1; predicted
24. Gal (Galanin peptides): listed by NicheNet v1; predicted
25. Gm13306: listed by NicheNet v1; predicted
26. Hc: listed by NicheNet v1; predicted
27. Hebp1 (Heme-binding protein 1): listed by NicheNet v1; predicted
28. Insl5 (Insulin-like peptide INSL5): listed by NicheNet v1; predicted
29. Kng1 (Kininogen-1): listed by NicheNet v1; predicted
30. Nms (Neuromedin-S): listed by NicheNet v1; predicted
31. Nmu (Neuromedin-U): listed by NicheNet v1; predicted
32. Npy (Pro-neuropeptide Y): listed by NicheNet v1; predicted
33. Pdyn (Proenkephalin-B): listed by NicheNet v1; predicted
34. Penk (Proenkephalin-A): listed by NicheNet v1; predicted
35. Pf4 (Platelet factor 4): listed by NicheNet v1; predicted
36. Pmch (Pro-MCH): listed by NicheNet v1; predicted
37. Pnoc (Prepronociceptin): listed by NicheNet v1; predicted
38. Pomc (Pro-opiomelanocortin): listed by NicheNet v1; predicted
39. Ppbp: listed by NicheNet v1; predicted
40. Ppy (Pancreatic polypeptide prohormone): listed by NicheNet v1; predicted
41. Pyy (Peptide YY): listed by NicheNet v1; predicted
42. Rln3 (Relaxin-3): listed by NicheNet v1; predicted
43. Saa1 (Serum amyloid A-1 protein): listed by NicheNet v1; predicted
44. Sst (Somatostatin): listed by NicheNet v1; predicted